CD109 (Homo sapiens): relations recorded in Comparative Toxicogenomics Database
This database curates links between chemicals and genes. Its gene-to-gene pairs are inferred by rule, often only because both genes are linked to the same chemical, so the cited papers may not show a direct effect.

CD109 has its expression controlled by NOG [PMID 27188386].
CD109 has its state changed by SLC10A1 [PMID 27129696, 32209977].
CD109 is affected by 1-chloro-2,4-dinitrobenzene [PMID 33774146]; 17beta-estradiol [PMID 21185374, 32145629]; 2,2',4,4'-Tetrabromodiphenyl ether [PMID 31675489]; 2,3,7,8-tetrachlorodibenzodioxine [PMID 20106945, 21632981, 26238291]; 2,4,6-tribromophenol [PMID 31675489]; 2,4-dibromophenyl 2,4,6-tribromophenyl ether [PMID 31675489]; 3,3',5,5'-tetrabromobisphenol A [PMID 31675489]; Arsenic [PMID 25304211]; Bisphenol B [PMID 34186270]; CGP 52608 [PMID 28238834]; FREE Fe [PMID 20368581]; Iron [PMID 20368581]; Vincristine [PMID 23649840]; aflatoxin B1 [PMID 20106945, 21641981]; aristolochic acid A [PMID 33212167]; arsenite(3-) [PMID 22959463]; benzo[a]pyrene [PMID 19770486, 20106945, 21632981, 21871943, 22228805, 22316170 and 4 more]; bis(2-ethylhexyl) phthalate [PMID 31163220]; bisphenol A [PMID 29275510, 30951980, 31675489]; butanal [PMID 26079696]; cadmium dichloride [PMID 26314618]; cannabidiol [PMID 27932991]; copper(II) sulfate [PMID 19549813]; coumarin [PMID 35688186]; cyclosporin A [PMID 25562108].
CD109 is affected by decabromodiphenyl ether [PMID 31675489]; dimethylarsinous acid [PMID 23487506]; dioxygen [PMID 26516004]; dorsomorphin [PMID 27188386]; entinostat [PMID 26272509, 27188386]; ethylparaben [PMID 37690743]; fluorescein 5-isothiocyanate; formaldehyde [PMID 23649840]; ivermectin [PMID 32959892]; lead(0) [PMID 28903495]; leflunomide [PMID 28988120]; nickel dichloride [PMID 33774146]; paracetamol [PMID 21420995]; potassium chromate [PMID 22714537]; quercetin [PMID 21632981]; rotenone [PMID 28374803, 29955902]; temozolomide [PMID 31758290]; trichostatin A [PMID 24935251]; valproic acid [PMID 26272509, 27188386, 29154799].
CD109 is in a complex with RORA.